# RHOT2
Type: protein
Organism: Homo sapiens
Identifier: Q8IXI1
Protein name: Mitochondrial Rho GTPase 2

Curated causal relations that act on it:
- PINK1 (Serine/threonine-protein kinase PINK1, mitochondrial) destabilizes RHOT2 by phosphorylation.
  Evidence (PMID 22078885; Homo sapiens, HEK-293 cell): PINK1 phosphorylates Miro, a component of the primary motor/adaptor complex that anchors kinesin to the mitochondrial surface. The phosphorylation of Miro activates proteasomal degradation of Miro in a Parkin-dependent manner. in Miro1, Ser156 (homologous to Ser182 in Drosophila) and Thr298, 299 (homologous to Ser324, 325 in Drosophila, Figure 6C).
- PRKN (E3 ubiquitin-protein ligase parkin) destabilizes RHOT2 by polyubiquitination.
  Evidence (PMID 22078885; Homo sapiens, HEK-293 cell): PINK1 phosphorylates Miro, a component of the primary motor/adaptor complex that anchors kinesin to the mitochondrial surface. The phosphorylation of Miro activates proteasomal degradation of Miro in a Parkin-dependent manner.